Reaction: NADP(+) + 14-methyl-3-hydroxy-hexa-decanoyl-ACP = NADPH + 14-methyl-3-oxo-hexa-decanoyl-ACP
Not balanced or not checked.
Compounds:
- NADP(+) (MNXM5; chebi:58349), C21H25N7O17P3, charge -3, SMILES NC(=O)C1=CC=C[N+]([C@@H]2O[C@H](COP(=O)([O-])OP(=O)([O-])OC[C@H]3O[C@@H](N4C=NC5=C4N=CN=C5N)[C@H](OP(=O)([O-])[O-])[C@@H]3O)[C@@H](O)[C@H]2O)=C1
- 14-methyl-3-hydroxy-hexa-decanoyl-ACP (MNXM9698; seedM:cpd11517)
- NADPH (MNXM738702; chebi:57783), C21H26N7O17P3, charge -4, SMILES NC(=O)C1=CN([C@@H]2O[C@H](COP(=O)([O-])OP(=O)([O-])OC[C@H]3O[C@@H](N4C=NC5=C4N=CN=C5N)[C@H](OP(=O)([O-])[O-])[C@@H]3O)[C@@H](O)[C@H]2O)C=CC1
- 14-methyl-3-oxo-hexa-decanoyl-ACP (MNXM9700; seedM:cpd11516)

The same reaction in each source database:
- ModelSEED: NADPH + H+ + 14-methyl-3-oxo-hexa-decanoyl-ACP = NADP + 14-methyl-3-hydroxy-hexa-decanoyl-ACP

Names: 14-methyl-3-oxo-hexa-decanoyl-ACP:NADP+ oxidoreductase
EC numbers: 1.1.1.0
Source identifiers: ModelSEED rxn05380
MetaNetX MNXR134877
